Transport systems of one family in the Transporter Classification Database (Recognized transporters of unknown biochemical mechanism).

Lysosomal-associated membrane glycoprotein-1 precursor, LAMP-1 (stabilizes TAPL (TC# 3.A.1.209.2) (Demirel et al., 2012). Human LAMP1 accelerates Lassa virus fusion and potently promotes fusion pore dilation upon forcing viral fusion with non-endosomal membrane (Zhang et al. 2022). Ectopic expression of hLAMP1 accelerated the kinetics of small fusion pore formation. The Ykt6-Snap29-Syx13 SNARE complex promotes crinophagy via secretory granule fusion with Lamp1 carrier vesicles (Szenci et al. 2024). The acidic pH of lysosomes is critical for catabolism in eukaryotic cells and is altered in neurodegenerative disease including Alzheimer's and Parkinson's. Reports using Drosophila and mammalian cell cultures have identified novel and, at first sight, conflicting roles for the lysosomal associated membrane proteins (LAMPs) in the regulation of the endolysosomal system (Handy et al. 2024).
  Example: LAMP1 of Homo sapiens (P11279) [Animals]
  Substrates: protein polypeptide chain
  Protein: LAMP1 (P11279) - Lysosome-associated membrane glycoprotein 1 - Homo sapiens (Human) - 2 TMS - Cell membrane / Single-pass type I membrane protein
  PMIDs: 3198605, 15057823, 15489334, 2912382, 3131762, 8517882, 2584229, 2243102, 8323299, 12754519, 16335952, 16176980, 17897319, 19159218, 21269460

Lysosomal-associated membrane protein 2 precursor, LAMP2a. LAMP2 colocalizes with TM7SF1 (GRP137B) (TC#9.B.123.1.1) (Gao et al., 2012). A comparative study of the steady-state subcellular distribution of LAMP-2 isoforms with GYXXPhi-type tyrosine-based motifs that interact differently with four adaptor protein (AP) complexes has appeared (Yamaguchi et al. 2023). LAMP-2A-CT interacts with all four mu-subunits (mu1, mu2, mu3A, and mu4 of AP-1, AP-2, AP-3, and AP-4, respectively). The interaction with mu3A is more robust than that with other mu-subunits. LAMP-2B-CT interacts exclusively and moderately with mu3A and did not detectably interact with any of the four mu-subunits. All isoforms localize to late endosomes and lysosomes (Yamaguchi et al. 2023).
  Example: LAMP2a of Homo sapiens (410 aas; 2 TMSs) (P13473) [Metazoa]
  Substrates: protein polypeptide chain
  Protein: LAMP2 (P13473) - Lysosome-associated membrane glycoprotein 2 - Homo sapiens (Human) - 2 TMS - Cell membrane / Single-pass type I membrane protein
  Structures: 2MOF, 2MOM
  OMIM: 300257, 309060
  PMIDs: 3198605, 8517882, 8407947, 7999007, 7488019, 14702039, 15772651, 15489334, 2912382, 15340161, 2243102, 8323299, 12754519, 16335952, 19159218, 15673802, 15907287, 16190986, 17897319, 21269460

Lysosome-associated membrane glycoprotein 1-like protein of 318 aas and 2 TMSs, N- and C-terminal.
  Example: LAMP1 of Hyalella azteca
  Protein: XP_018008561.1 - PREDICTED: lysosome-associated membrane glycoprotein 1-like - Hyalella azteca - 1 TMS

Uncharacterized protein of 306 aas and 2 TMSs, N- and C-terminal.
  Example: UP of Trachymyrmex cornetzi
  Protein: XP_018376959.1 - PREDICTED: uncharacterized protein LOC108770129 - Trachymyrmex cornetzi - 2 TMS

Lysosome-associated membrane glycoprotein 5, LAMP, of 281 aas and 2 TMSs, N- and C-terminal.
  Example: LAMP5 of Protobothrops mucrosquamatus
  Protein: XP_015669028.1 - PREDICTED: lysosome-associated membrane glycoprotein 5 - Protobothrops mucrosquamatus - 1 TMS

Macrosialin of 418 aas and 2 TMSs.
  Example: Macrosialin of Balaenoptera acutorostrata scammoni
  Protein: XP_007166466.1 - PREDICTED: macrosialin - Balaenoptera acutorostrata scammoni - 1 TMS

Uncharacterized protein of 242 aas and 2 TMSs, N- and C-terminal
  Example: UP of Oryzias melastigma
  Protein: XP_024134575.1 - uncharacterized protein LOC112150457 - Oryzias melastigma - 1 TMS

LAMP1 (LAMP, dLAMP) of 318 aas and 2 TMSs, N- and C-terminal. The endolysosomal system not only is an integral part of the cellular catabolic machinery that processes and recycles nutrients for synthesis of biomaterials, but it also acts as signaling hub to sense and coordinate the energy state of cells with growth and differentiation. Lysosomal dysfunction adversely influences vesicular transport-dependent macromolecular degradation and thus causes serious problems for human health. In mammalian cells, loss of the lysosome associated membrane proteins, LAMP1 and LAMP2, strongly affects autophagy and cholesterol trafficking. Chaudhry et al. 2022 showed that Drosophila Lamp1 is a bona fide ortholog of vertebrate LAMP1 and LAMP2. Surprisingly and in contrast to lamp1 lamp2 double-mutant mice, Drosophila Lamp1 is not required for viability or autophagy, suggesting that fly and vertebrate LAMP proteins acquired distinct functions.
  Example: LAMP1 of Drosophila melanogaster (Fruit fly)
  Substrates: protein, cholesterol, lipid
  Protein: Lamp1 (Q9V9S0) - FI04419p - Drosophila melanogaster (Fruit fly) - 2 TMS - Endosome membrane / Single-pass type I membrane protein

Lysosome-associated membrane glycoprotein 3. LAMP3, of 416 aas and 2 TMSs, N- and C-terminal. It plays a role in the unfolded protein response that contributes to protein degradation and cell survival during proteasomal dysfunction (Dominguez-Bautista et al. 2015). It plays a role in the process of fusion of the lysosome with the autophagosome, thereby modulating the autophagic process (Nagelkerke et al. 2014). It supports the FURIN-mediated cleavage of mumps virus fusion protein F by interacting with both FURIN and the unprocessed form but not the processed form of the viral protein F (Ueo et al. 2020). It also plays a positive role in post-entry steps of influenza A virus replication (Zhou et al. 2011), and it promotes nuclear accumulation of influenza nucleoprotein/NP at early stages of viral infection while promoting the intracellular proliferation of Salmonella typhimuium.(Ueo et al. 2020).
  Example: LAMP3 of Homo sapiens
  Protein: LAMP3 (Q9UQV4) - Lysosome-associated membrane glycoprotein 3 - Homo sapiens (Human) - 1 TMS - Cell surface

Together, these records describe The Lysosomal Protein Import (LPI) Family (TC 9.A.16).